PCDHGA5: pathway-derived functional interactions
Reactome functional interaction network. Organism: Homo sapiens.

- PCDHGA5 is acted on by [catalysis, same complex, shared input] CTNNB1.
- PCDHGA5 is functionally linked, without direction, to [same complex, shared input] ACTA1, ACTA2, ACTB, ACTBL2, ACTC1, ACTG1, ACTG2, CTNNA2.
- PCDHGA5 is functionally linked, without direction, to [same complex] CTNNA1, CTNNA3, CTNNAL1.
- PCDHGA5 is functionally linked, without direction, to [shared input] CDH1, CDH10, CDH11, CDH12, CDH13, CDH15, CDH16, CDH17, CDH18, CDH19, CDH20, CDH22, CDH23, CDH24, CDH3, CDH4, CDH5, CDH6, CDH7, CDH8, CDH9, CDHR1, CDHR2, CELSR1, CELSR2, CELSR3, DCHS1, FAT1, FAT2, PCDH1, PCDH10, PCDH11X, PCDH11Y, PCDH12, PCDH15, PCDH20, PCDH7, PCDH8, PCDH9, PCDHA1, PCDHA10, PCDHA11, PCDHA12, PCDHA13, PCDHA2, PCDHA3, PCDHA4, PCDHA5, PCDHA6, PCDHA7, PCDHA8, PCDHA9, PCDHAC1, PCDHAC2, PCDHB1, PCDHB10, PCDHB11, PCDHB12, PCDHB13, PCDHB14, PCDHB15, PCDHB16, PCDHB2, PCDHB3, PCDHB4, PCDHB5, PCDHB6, PCDHB7, PCDHB8, PCDHGA1, PCDHGA10, PCDHGA11, PCDHGA12, PCDHGA2, PCDHGA3, PCDHGA6, PCDHGA7, PCDHGA8, PCDHGB1, PCDHGB2, PCDHGB4, PCDHGB6, PCDHGB7, PCDHGC3, PCDHGC4, PCDHGC5.